NECTIN3: pathway-derived functional interactions
Reactome functional interaction network. Organism: Homo sapiens.

NECTIN3 acts on [activation] CLDN1, F11R, PIK3CA, PIK3R1, PTK2, PTPRM, SRC.
NECTIN3 is functionally linked, without direction, to [same complex, shared input] AFDN, CADM1, CADM3, NECTIN1, NECTIN2, PVR.
NECTIN3 is functionally linked, without direction, to [same reaction] ITGAV, ITGB3, PDGFB, PDGFRB, TLN1.